Summary suggesting the mechanisms of LUT attenuated hepatotoxicity induced by PbAc
Antagonistic Efficacy of Luteolin against Lead Acetate Exposure-Associated with Hepatotoxicity is Mediated via Antioxidant, Anti-Inflammatory, and Anti-Apoptotic Activities. Wafa A. AL-Megrin, et al. Antioxidants (Basel). 2020 Jan;9(1):10. PMC7022878, F10

Summary suggesting the mechanisms of LUT attenuated hepatotoxicity induced by PbAc. Pb2+ enhanced ROS formation in cytoplasm inducing oxidative stress, finally led to apoptosis and inflammation. However, LUT promoted the Nrf2/ARE pathway and triggered the activation of NF-κB/cell death signaling pathways and prevented liver injury induced by Pb2+. Green line denotes stimulatory and red line denotes inhibitory effect.

Possible Homo sapiens genes, matched automatically to the figure's text: KEAP1, SOD2, IL16, CAT, GPX1, NOS2, GSR
Possible Mus musculus genes, matched automatically to the figure's text: Keap1, Sod2, Il16, Cat, Gpx1, Nos2, Gsr, 106821731
